Pathway figure: Aryl Hydrocarbon Receptor (AhR) Activation by 2,3,7,8-Tetrachlorodibenzo-p-Dioxin (TCDD) Dose-Dependently Shifts the Gut Microbiome Consistent with the Progression of Non-Alcoholic Fatty Liver Disease
Paper: Aryl Hydrocarbon Receptor (AhR) Activation by 2,3,7,8-Tetrachlorodibenzo-p-Dioxin (TCDD) Dose-Dependently Shifts the Gut Microbiome Consistent with the Progression of Non-Alcoholic Fatty Liver Disease. Russell R. Fling, et al. Int J Mol Sci. 2021 Nov;22(22):12431. PMC8625315, F8

Caption: Menaquinone biosynthesis genes are increased in cirrhotic patients. Humann3 analysis of fecal metagenomic dataset of patients with healthy (H, red, n = 52), compensated (C, green, n = 48), or decompensated (D, blue, n = 44) liver cirrhosis diagnosis for EC numbers in menaquinone biosynthesis. Individual box plots are labeled with the EC number matching the enzymatic step in pathway schematic. Significance is denoted with a red asterisk (*; adjusted p-values < 0.05) with the healthy group as reference.
